MNXR153537: FMNH2-dependent monooxygenase (pentanesulfonate)

Reaction: FMNH2 + H(+) + 1-pentanesulfonate + O2 = FMN + sulfite + pentanal + H2O
Mass and charge balanced.
Compounds:
- FMNH2 (MNXM1107623; chebi:57618), C17H21N4O9P, charge -2, SMILES CC1=C(C)C=C2C(=C1)NC1=C(NC(=O)NC1=O)N2C[C@H](O)[C@H](O)[C@H](O)COP(=O)([O-])[O-]
- H(+) (MNXM1; mnx:PROTON), H, charge 1, SMILES [H+]
- 1-pentanesulfonate (MNXM73204; metacycM:CPD0-2075), C5H11O3S, charge -1, SMILES CCCCCS(=O)(=O)[O-]
- O2 (MNXM735438; chebi:15379), O2, charge 0, SMILES O=O
- FMN (MNXM1364147; chebi:17621), C17H21N4O9P, charge 0, SMILES CC1=C(C)C=C2C(=C1)N=C1C(=O)NC(=O)N=C1N2C[C@H](O)[C@H](O)[C@H](O)COP(=O)(O)O
- sulfite (MNXM726339; chebi:17359), O3S, charge -2, SMILES O=S([O-])[O-]
- pentanal (MNXM730613; chebi:84069), C5H10O, charge 0, SMILES CCCCC=O
- H2O (WATER; mnx:WATER), H2O, charge 0, SMILES [H]O[H]

The same reaction in each source database:
- ModelSEED rxn12779 (FMNH2-dependent monooxygenase (pentanesulfonate); FDMO5): O2 + FMNH2 + pentanesulfonate = H2O + FMN + Sulfite + pentanal
